Pathway: UDP-N-acetyl-alpha-D-glucosamine biosynthesis
Organism: Streptococcus pneumoniae (strain ATCC BAA-255 / R6)

Class: Nucleotide-sugar biosynthesis

Sub-pathway: N-acetyl-alpha-D-glucosamine 1-phosphate from alpha-D-glucosamine 6-phosphate (route II)
Step 2 of 2: Bifunctional protein GlmU, gene glmU (spr0891), UniProt Q8DQ18, EC 2.7.7.23, 2.3.1.157
  alpha-D-glucosamine 1-phosphate + acetyl-CoA = N-acetyl-alpha-D-glucosamine 1-phosphate + CoA + H(+) [RHEA:13725]
  N-acetyl-alpha-D-glucosamine 1-phosphate + UTP + H(+) = UDP-N-acetyl-alpha-D-glucosamine + diphosphate [RHEA:13509]
  Cofactors: Mg(2+)
  Location: Cytoplasm
  Evidence for the pathway: by sequence model

Sub-pathway: UDP-N-acetyl-alpha-D-glucosamine from N-acetyl-alpha-D-glucosamine 1-phosphate
Step 1 of 1: Bifunctional protein GlmU, gene glmU (spr0891), UniProt Q8DQ18, EC 2.7.7.23, 2.3.1.157
  alpha-D-glucosamine 1-phosphate + acetyl-CoA = N-acetyl-alpha-D-glucosamine 1-phosphate + CoA + H(+) [RHEA:13725]
  N-acetyl-alpha-D-glucosamine 1-phosphate + UTP + H(+) = UDP-N-acetyl-alpha-D-glucosamine + diphosphate [RHEA:13509]
  Cofactors: Mg(2+)
  Location: Cytoplasm
  Function: Catalyzes the last two sequential reactions in the de novo biosynthetic pathway for UDP-N-acetylglucosamine (UDP-GlcNAc). The C-terminal domain catalyzes the transfer of acetyl group from acetyl coenzyme A to glucosamine-1-phosphate (GlcN-1-P) to produce N-acetylglucosamine-1-phosphate (GlcNAc-1-P), which is converted into UDP-GlcNAc by the transfer of uridine 5-monophosphate (from uridine 5-triphosphate), a reaction catalyzed by the N-terminal domain.
  Evidence for the pathway: by sequence model
